Cystinuria (SMP0000723, PW000700)

Organism: Homo sapiens
Category: Metabolite Pathway / Disease

Description
Cystinuria is a genetic condition caused by mutations in the SLC7A9 or SLC3A1 gene. These two genes are responsible for creating subunits of a protein that reabsorbs cystine into the blood, located in the kidneys. The mutations cause this process to be compromised and allows the amino acids to build up and have a high concentration in urine. This causes crystals to form and become stones as they grow larger. These stones can become lodged in the bladder or in the kidneys which can cause pain, develop infection and disrupt the passing of urine through the urinary tract if the stones create a blockage there.

Proteins
Sodium/potassium-transporting ATPase subunit alpha-3 (ATP1A3, P13637); Solute carrier family 22 member 2 (SLC22A2, O15244); ATPase, (Na+)/K+ transporting, beta 4 polypeptide (B7ZKV8); Chloride channel protein ClC-Ka (CLCNKA, P51800); Sodium/potassium-transporting ATPase subunit gamma (FXYD2, P54710); Large neutral amino acids transporter small subunit 2 (SLC7A8, Q9UHI5); Sodium/potassium-transporting ATPase subunit beta-3 (ATP1B3, P54709); Solute carrier family 12 member 6 (SLC12A6, Q9UHW9); Sodium- and chloride-dependent transporter XTRP3 (SLC6A20, Q9NP91); Solute carrier family 22 member 6 (SLC22A6, Q4U2R8); 4F2 cell-surface antigen heavy chain (SLC3A2, P08195); Y+L amino acid transporter 1 (SLC7A7, Q9UM01); Y+L amino acid transporter 2 (SLC7A6, Q92536); Sodium/potassium-transporting ATPase subunit beta-1 (ATP1B1, P05026); Amiloride-sensitive sodium channel subunit delta (SCNN1D, P51172); Solute carrier family 12 member 3 (SLC12A3, P55017); Amiloride-sensitive sodium channel subunit beta (SCNN1B, P51168); Sodium/potassium-transporting ATPase subunit beta-2 (ATP1B2, P14415); Excitatory amino acid transporter 3 (SLC1A1, P43005); Sodium/potassium-transporting ATPase subunit alpha-4 (ATP1A4, Q13733); Urea transporter 2 (SLC14A2, Q15849); Sodium/potassium-transporting ATPase subunit alpha-1 (ATP1A1, P05023); Sodium-coupled neutral amino acid transporter 4 (SLC38A4, Q969I6); Amiloride-sensitive sodium channel subunit alpha (SCNN1A, P37088); B(0,+)-type amino acid transporter 1 (SLC7A9, P82251); Neutral and basic amino acid transport protein rBAT (SLC3A1, Q07837); Large neutral amino acids transporter small subunit 1 (SLC7A5, Q01650); Mineralocorticoid receptor (NR3C2, P08235); Amiloride-sensitive sodium channel subunit gamma (SCNN1G, P51170); Sodium/potassium-transporting ATPase subunit alpha-2 (ATP1A2, P50993); Solute carrier family 12 member 1 (SLC12A1, Q13621)

Metabolites
Aldosterone; Chloride ion; Hydrogen carbonate; Imino acids; L-Amino acid; L-Cysteine; Large Neutral Amino Acids; Organic Anion; Organic Cation; Potassium; Sodium; Urea

Reactions
1. Transport: L-Cysteine [Extracellular Space] => L-Cysteine [Cytosol]; transporter: Neutral and basic amino acid transport protein rBAT/B(0,+)-type amino acid transporter 1 (SLC3A1, SLC7A9)
2. Transport: Organic Anion [Cytosol] => Organic Anion [Extracellular Space]; transporter: Solute carrier family 22 member 6 (SLC22A6)
3. Transport: Chloride ion [Cytosol] + Potassium [Cytosol] => Chloride ion [Extracellular Space] + Potassium [Extracellular Space]; transporter: Solute carrier family 12 member 6 (SLC12A6)
4. Transport: Sodium [Extracellular Space] + 2 Chloride ion [Extracellular Space] + Potassium [Extracellular Space] => 2 Chloride ion [Cytosol] + Potassium [Cytosol] + Sodium [Cytosol]; transporter: Solute carrier family 12 member 1 (SLC12A1)
5. Transport: Sodium [Extracellular Space] + Chloride ion [Extracellular Space] => Chloride ion [Cytosol] + Sodium [Cytosol]; transporter: Solute carrier family 12 member 3 (SLC12A3)
6. Transport: Chloride ion [Cytosol] => Chloride ion [Extracellular Space]; transporter: Chloride channel protein ClC-Ka (CLCNKA)
7. Transport: Imino acids [Extracellular Space] + Sodium [Extracellular Space] + Chloride ion [Extracellular Space] => Imino acids [Cytosol] + Chloride ion [Cytosol] + Sodium [Cytosol]; transporter: Sodium- and chloride-dependent transporter XTRP3 (SLC6A20)
8. Transport: 3 Sodium [Cytosol] + 2 Potassium [Extracellular Space] => 3 Sodium [Extracellular Space] + 2 Potassium [Cytosol]; transporter: Sodium/potassium ATPase (ATP1B2, ATP1A1, ATP1B1, FXYD2, ATP1A4, ATP1A2, ATP1B3, ATP1A3)
9. Transport: Organic Cation [Cytosol] => Organic Cation [Extracellular Space]; transporter: Solute carrier family 22 member 2 (SLC22A2)
10. Transport: Sodium [Extracellular Space] => Sodium [Cytosol]; transporter: Epithelial Sodium Channel (SCNN1G, SCNN1D, SCNN1B, SCNN1A)
11. Transport: Large Neutral Amino Acids [Cytosol] => Large Neutral Amino Acids [Extracellular Space]; transporter: SLC3A2/4F2hc Large neutral amino acids transporter small subunit 1 (SLC7A5, SLC3A2), SLC3A2/4F2hc Large neutral amino acids transporter small subunit 2 (SLC7A8, SLC3A2)
12. Transport: Sodium [Extracellular Space] + L-Amino acid [Extracellular Space] => L-Amino acid [Cytosol] + Sodium [Cytosol]; transporter: Excitatory amino acid transporter 3 (SLC1A1)
13. Transport: L-Amino acid [Cytosol] + Sodium [Cytosol] => Sodium [Extracellular Space] + L-Amino acid [Extracellular Space]; transporter: Sodium-coupled neutral amino acid transporter 4 (SLC38A4)
14. Transport: L-Amino acid [Cytosol] + Sodium [Cytosol] => Sodium [Extracellular Space] + L-Amino acid [Extracellular Space]; transporter: SLC3A2/4F2hc Y+L amino acid transporter 2 (SLC3A2, SLC7A6), SLC3A2/4F2hc Y+L amino acid transporter 1 (SLC7A7, SLC3A2)
15. Transport: Hydrogen carbonate [Extracellular Space] => Hydrogen carbonate [Cytosol]
16. Transport: Hydrogen carbonate [Cytosol] => Hydrogen carbonate [Extracellular Space]
17. Transport: Urea [Cytosol] => Urea [Extracellular Space]; transporter: Urea transporter 2 (SLC14A2)
18. Transport: Urea [Extracellular Space] => Urea [Cytosol]; transporter: Urea transporter 2 (SLC14A2)

Linked pathways
Transcription/Translation (SMP0000019) via Epithelial Sodium Channel, Sodium/potassium ATPase, Active Mineralocorticoid receptor (Homo sapiens)_Aldosterone

References
PMID 4879834, PMID 12923163, PMID 25318757, PMID 11473623, PMID 24855283, PMID 8812482, PMID 12112667, PMID 8528245, PMID 2430951, PMID 7536695, PMID 14702039, PMID 12953268, PMID 12539047, PMID 15174025, PMID 22842232, PMID 234